BCL2: innate immunity interactions
Curated in InnateDB. Organism: Homo sapiens.

- BAX physically associates with BCL2 (physical association; BCL2 DNA, BAX DNA). anti tag coimmunoprecipitation, epithelial cell, melanoma cell line, PMID 22705850
- BCL2L1 and BCL2 physically associate with BIK (physical association; BCL2 DNA). anti tag coimmunoprecipitation, melanoma cell line, PMID 22705850
- GLI1 physically associates with BCL2 promoter (physical association; BCL2 DNA). chromatin immunoprecipitation assay, cholangiocarcinoma cell line, PMID 21483830
- GLI2 physically associates with BCL2 promoter (physical association; BCL2 DNA). chromatin immunoprecipitation assay, cholangiocarcinoma cell line, PMID 21483830
- LEF1 physically associates with BCL2 promoter (physical association; BCL2 DNA). chromatin immunoprecipitation assay, T cell, T-lymphocyte cell line, PMID 21795403
- MYB physically associates with BCL2 promoter (physical association; BCL2 DNA). chromatin immunoprecipitation assay, T cell, T-lymphocyte cell line, PMID 21795403
- STAT3 physically associates with BCL2 promoter (physical association; BCL2 DNA). chromatin immunoprecipitation assay, glioblastoma cell line, PMID 15805299